Possible Homo sapiens genes, matched automatically to the figure's text: PORCN, SFRP4, CSNK1G1, CXXC4, CCDC88C, FRAT1, APC, CTNNB1, BCL9, CTNNBIP1, EP300, PITX2, TLE1, NLK, FBXW2, FOSL1, CCND2, CCND1, CCND3, LRP6

Caption: Scheme of the Wnt signalling pathway including proteins from the RT-PCR array. Porcn, a transmembrane protein is involved in the secretion of Wnt proteins, which represent intercellular signalling molecules []. Reaching their target cells, Wnt proteins bind to Frizzled transmembrane receptors. The secreted protein SFRP4 shows homology to the cystein-rich ligand binding domain of the Frizzled receptors and thus functions as an antagonist of Wnt binding []. Kremen also has an antagonistic function, since it represents the receptor of the negative regulator Dkk []. LRP6 represents a co-receptor of Wnt proteins, which is regulated by CSNK1G1 []. Dvl, which is inhibited by CXXC4 and CCDC88C, mediates Wnt signalling via inhibition of GSK-3. GSK-3 is also inhibited by FRAT1 [] and β-catenin is inhibited by CTNNBIP1 []. By inhibition of the β-catenin degrading GSK-3/APC/Axin complex β-catenin accumulates in the cytoplasm and is transferred to the nucleus, where it associates with LEF, TCF or Pitx2 proteins to activate transcription of target genes. BCL9 and EP300 represent transcriptional co-activators [; ] and TLE1, NLK and CtBP2 represent negative regulators [; ; ].
Paper: Disturbed Wnt Signalling due to a Mutation in CCDC88C Causes an Autosomal Recessive Non-Syndromic Hydrocephalus with Medial Diverticulum. A.B. Ekici, et al. Mol Syndromol. 2010 Sep;1(3):99-112. PMC2957845, F6
Pathway figure: Scheme of the Wnt signalling pathway including proteins from the RT-PCR array
